n-butoxyacetic acid
Danio rerio, Comparative Toxicogenomics Database, MeSH C017095

N-butoxyacetic acid results in decreased expression of mRNA:
- aclya, acox1, adh8a, cpt1b, hmgcra (PMID 32979392)

N-butoxyacetic acid results in increased expression of mRNA:
- aldh2.2, tyms (PMID 32979392)
